Impact of Opioids on Cellular Metabolism: Implications for Metabolic Pathways Involved in Cancer
Impact of Opioids on Cellular Metabolism: Implications for Metabolic Pathways Involved in Cancer. Doorsa Tarazi, et al. Pharmaceutics. 2023 Sep;15(9):2225. PMC10534826, F2

Changes in metabolites and enzymes of glycolysis, TCA, and glutaminolysis due to morphine treatment. There is consensus among studies regarding increased glucose transport into the cell, upregulation of LDH-A, and decreased expression/activity of PK, but the remaining steps of glycolysis display variable patterns of upregulation and downregulation by morphine. Three separate studies have found that morphine decreases malate dehydrogenase expression; however, the change in other enzymes and metabolites of the TCA vary within the literature. Glutamine metabolism, or glutaminolysis, directly feeds into the TCA through α-ketoglutarate production. Morphine and other opioids affect glutaminolysis metabolites and enzymes, yet conflicting findings exist about whether they amplify or diminish this metabolic pathway. Directionality of change in metabolite or protein is indicated in the brackets preceding study authorship. “+” indicates an increase in either activity, expression, or level, while “-” indicates a decrease in the aforementioned parameters. HK—hexokinase; GK—glucokinase; PGI—phosphoglucose isomerase; PFK—phosphofructokinase; ALDO—aldolase; DHAP—dihydroxyacetone phosphate; TPI—triosephosphate isomerase; GAPDH—glyceraldehyde-3-phosphate dehydrogenase; PGK—phosphoglycerate kinase; PGM—phosphoglycerate mutase; ENO—enolase; PK—pyruvate kinase; LDH-A—lactate dehydrogenase A; PD—pyruvate dehydrogenase; PC—pyruvate carboxylase; CS—citrate synthase; AH—aconitase or aconitate hydratase; IDH—isocitrate dehydrogenase; a-KGD—α-ketoglutarate dehydrogenase; SCoAS—succinyl CoA synthetase; SD—succinate dehydrogenase; FH—fumarase or fumarate hydratase; MD—malate dehydrogenase; GLS—glutaminase; GS—glutamine synthase; GDH—glutamate dehydrogenase (also known as glutamic acid decarboxylase); OXPHOS—oxidative phosphorylation; PPP—pentose phosphate pathway [,,,,,,,,,,,,,,,,,,,,,,,,,].

Possible Homo sapiens genes, matched automatically to the figure's text: TH, PC, COMP, CS, GLS
